# 20-HETE
KEGG compound C14748
Also called: (5Z,8Z,11Z,14Z)-20-Hydroxyicosa-5,8,11,14-tetraenoic acid; 20-Hydroxyeicosatetraenoic acid; 20-Hydroxyicosatetraenoic acid; 20-Hydroxy arachidonic acid

Properties:
  Formula: C20H32O3
  Exact mass: 320.2351
  Mol weight: 320.47

Reactions:
  Arachidonate + [Reduced NADPH---hemoprotein reductase] + Oxygen <=> 20-HETE + [Oxidized NADPH---hemoprotein reductase] + H2O (R07041, EC 1.14.14.80)

Pathways:
  Arachidonic acid metabolism (map00590)
  Metabolic pathways (map01100)
  Vascular smooth muscle contraction (map04270)

Classification:
  Lipids > FA  Fatty acyls > FA03 Eicosanoids > FA0306 Hydroxy/hydroperoxyeicosatetraenoic acids

Cross-references:
  CAS: 79551-86-3
  PubChem: 17395746
  LIPIDMAPS: LMFA03060009
  NIKKAJI: J455.066H
